Pathway figure: Fermentative pathway in T
Paper: Metabolic engineering of a thermophilic bacterium to produce ethanol at high yield. A. Joe Shaw, et al. Proc Natl Acad Sci U S A. 2008 Sep 16;105(37):13769-13774. PMC2544529, F1

Caption: Fermentative pathway in T. saccharolyticum and fluxes in knockout strains. Pyruvate/ferredoxin oxidoreductase, POR (1); L-lactate dehydrogenase, L-LDH (2); hydrogenase, H2ase (3); ferredoxin/NAD(P)H oxidoreductase, FNOR (4); phosphate acetyltransferase, PTA (5); acetate kinase, ACK (6); acetaldehyde dehydrogenase, ALDH (7); and alcohol dehydrogenase, ADH (8). Fluxes normalized to pyruvate are shown for the wild-type, L-ldh−, pta/ack−, and ALK1 strains for batch fermentation of 28 mM xylose at 55°C. Values were determined as indicated in the Materials and Methods section and Table S1.
